Chorismate biosynthesis in Rhodospirillum rubrum (strain ATCC 11170 / ATH 1.1.1 / DSM 467 / LMG 4362 / NCIMB 8255 / S1)

Class: Metabolic intermediate biosynthesis

Sub-pathway: chorismate from D-erythrose 4-phosphate and phosphoenolpyruvate
Step 2 of 7: 3-dehydroquinate synthase, gene aroB (Rru_A3741), UniProt Q2RMW0, EC 4.2.3.4
  7-phospho-2-dehydro-3-deoxy-D-arabino-heptonate = 3-dehydroquinate + phosphate [RHEA:21968]
  Cofactors: Co(2+), Zn(2+), NAD(+)
  Location: Cytoplasm
  Evidence for the pathway: by sequence model
Step 4 of 7: Shikimate dehydrogenase (NADP(+)), gene aroE (Rru_A3613), UniProt Q2RN88, EC 1.1.1.25
  shikimate + NADP(+) = 3-dehydroshikimate + NADPH + H(+) [RHEA:17737]
  Function: Involved in the biosynthesis of the chorismate, which leads to the biosynthesis of aromatic amino acids. Catalyzes the reversible NADPH linked reduction of 3-dehydroshikimate (DHSA) to yield shikimate (SA).
  Evidence for the pathway: by sequence model
Step 5 of 7: Shikimate kinase, gene aroK (Rru_A3740), UniProt Q2RMW1, EC 2.7.1.71
  shikimate + ATP = 3-phosphoshikimate + ADP + H(+) [RHEA:13121]
  Cofactors: Mg(2+)
  Location: Cytoplasm
  Function: Catalyzes the specific phosphorylation of the 3-hydroxyl group of shikimic acid using ATP as a cosubstrate.
  Evidence for the pathway: by sequence model
Step 6 of 7: 3-phosphoshikimate 1-carboxyvinyltransferase, gene aroA (Rru_A0295), UniProt Q2RXP5, EC 2.5.1.19
  3-phosphoshikimate + phosphoenolpyruvate => 5-O-(1-carboxyvinyl)-3-phosphoshikimate + phosphate [RHEA:21256]
  Location: Cytoplasm
  Evidence for the pathway: by sequence model
Step 7 of 7: Chorismate synthase, gene aroC (Rru_A2623), UniProt Q2RR25, EC 4.2.3.5
  5-O-(1-carboxyvinyl)-3-phosphoshikimate = chorismate + phosphate [RHEA:21020]
  Cofactors: FMNH2
  Evidence for the pathway: by sequence model
